VAM6
Saccharomyces cerevisiae S288C, Gene Ontology annotations (SGD)

Regulator gene: S000002235, Vam6p

Targets (1):
- GTR1 (S000004590), Rag GTPase GTR1: target of guanyl-nucleotide exchange factor activity, direct assay, PMID 19748353
